2-trans, 5-cis, 7-trans-tetradecatrienoyl-CoA (cpd33181) in ModelSEED biochemistry

formula C35H52N7O17P3S, charge -4, mass 967.814; SMILES CCCCCC/C=C/C=C\C/C=C/C(=O)SCCNC(=O)CCNC(=O)[C@H](O)C(C)(C)COP(=O)([O-])OP(=O)([O-])OC[C@H]1O[C@@H](n2cnc3c(N)ncnc32)[C@H](O)[C@@H]1OP(=O)([O-])[O-]; InChIKey XPVHXTGUZGACRU-MCFMHTHASA-J

Synonyms: 2E, 5Z, 7E-tetradecatrienoyl-CoA

MetaCyc CPD-15685

Formed in:
- (3R)-hydroxy- 5-cis, 7-trans-tetradecadienoyl-CoA <=> H2O + 2-trans, 5-cis, 7-trans-tetradecatrienoyl-CoA (rxn43885)
- O2 + 5-cis, 7-trans-tetradecadienoyl-CoA => H2O2 + 2-trans, 5-cis, 7-trans-tetradecatrienoyl-CoA (rxn45678)